# vicianin beta-glucosidase
EC 3.2.1.119
Class: Hydrolases > Glycosylases > Glycosidases, i.e. enzymes that hydrolyse O- and S-glycosyl compounds
Systematic name: (R)-vicianin beta-D-glucohydrolase
Also called: vicianin hydrolase

Reaction:
* (R)-vicianin + H2O = mandelonitrile + vicianose

Reactions in KEGG:
* Vicianose + Mandelonitrile <=> Vicianin + H2O (R03642)

Substrates:
* (R)-vicianin; H2O

Products:
* mandelonitrile; vicianose

Comment:
* Also hydrolyses, more slowly, (R)-amygdalin and (R)-prunasin, but not gentiobiose, linamarin or cellobiose.

Orthologs:
* vicianin beta-glucosidase (VH, K22279)

History:
* EC 3.2.1.119 created 1989

References:
* Kuroki G et al. L-beta-Glycosidases from Prunus serotina EHRH and Davallia trichomanoides. Z Natursforsch C: Biosci 39:232-239 (1984)
